MNXR112765: aclacinomycin A:oxygen oxidoreductase

Reaction: aclacinomycin A (MNXM10562) + O2 (MNXM735438) = aclacinomycin Y (MNXM15489) + H2O2 (MNXM732620)
Mass and charge balanced.
EC numbers: 1.3.3.-; 1.3.3.14 (aclacinomycin-A oxidase)

The same reaction in each source database:
- KEGG R09335 (aclacinomycin A:oxygen oxidoreductase): Aclacinomycin A + Oxygen <=> Aclacinomycin Y + Hydrogen peroxide
- MetaCyc RXN-14688: aclacinomycin A + dioxygen => aclacinomycin Y + hydrogen peroxide
- Rhea 37791: aclacinomycin A + O2 = aclacinomycin Y + H2O2
- ModelSEED rxn16176 (aclacinomycin A:oxygen oxidoreductase; R09335): O2 + Aclacinomycin A = H2O2 + Aclacinomycin Y
